Pathway figure: miR-1908 Dysregulation in Human Cancers
Paper: miR-1908 Dysregulation in Human Cancers. Jinze Shen, et al. Front Oncol. 2022;12:857743. PMC9021824, F5
Text mining of the figure suggests these Homo sapiens genes: SKI, SMAD4, SMAD2, SMAD3, TGFBI, LDLR

Caption: miR-1908-5p regulates LDL-C metabolism in blood through the TGF-β1 signaling pathway. TGFR1, TGF receptor 1; TGFR2, TGF receptor 2; LDL-C, low-density lipoprotein cholesterol; FL-LDLR, full-length LDL receptor; C-LDLR, cleaved LDL receptor. miR-1908-5p plays an pivotal role in the process of organ and tissue fibrosis and atherosclerosis by targeting TGF-β1.
